guanosine ribonucleotides de novo biosynthesis
Source: HumanCyc, through Pathway Commons. Organism: Homo sapiens.
Genes (12): GMPS, GUK1, IMPDH1, IMPDH2, NME1, NME2, NME2P1, NME3, NME4, NME5, NME6, NME7
Small molecules (11): 4-carbamoyl-1-(5-O-phosphonato-beta-D-ribofuranosyl)-1H-imidazol-3-ium-5-olate; 5'-xanthylate(2-); ADP(3-); ATP(4-); GDP(3-); GTP(4-); IMP(2-); L-glutamate(1-); L-glutamine zwitterion; adenosine 5'-monophosphate(2-); guanosine 5'-monophosphate(2-)
The pairs below are inferred automatically from reactions and complexes. Any citations are for those, not for the pair itself.

Relations between its molecules:
4-carbamoyl-1-(5-O-phosphonato-beta-D-ribofuranosyl)-1H-imidazol-3-ium-5-olate affects IMPDH1 [PMID 2902093, 7763314].
GMPS catalyses a step that precedes the step catalysed by GUK1 [PMID 197968, 211390, 8089153, 8663313, 17277075, 23816837].
GUK1 catalyses a step that precedes the step catalysed by NME1, NME2 [PMID 197968, 211390, 8663313, 9924799, 17277075, 20216118]; NME2P1, NME3, NME5, NME6, NME7 [PMID 8663313]; NME4 [PMID 8663313, 9098850].
IMPDH1 catalyses a step that precedes the step catalysed by GMPS [PMID 942489, 2902093, 7706277, 7763314, 7903306, 8089153 and 2 more].
IMPDH2 catalyses a step that precedes the step catalysed by GMPS [PMID 942489, 7706277, 7763314, 7903306, 8089153, 16464785 and 1 more].
Each of ATP(4-), GDP(3-) is consumed under control of NME1, NME2 [PMID 9924799, 15242782]; NME2P1, NME3, NME5, NME6, NME7; NME4 [PMID 9098850, 9099850].
5'-xanthylate(2-) is consumed under control of GMPS [PMID 7706277, 8089153].
IMP(2-) is consumed under control of IMPDH1 [PMID 2902093, 7763314, 7903306, 16464785]; IMPDH2 [PMID 7763314, 7903306, 16464785].
guanosine 5'-monophosphate(2-) is consumed under control of GUK1 [PMID 8663313].
L-glutamine zwitterion is consumed under control of GMPS [PMID 7706277, 8089153, 23816837].
ATP(4-) is used to produce GTP(4-) [PMID 9099850, 15242782]; ADP(3-) [PMID 7401925, 10864948, 11594753, 17662945, 23212377, 24847004].
5'-xanthylate(2-) is used to produce L-glutamate(1-), adenosine 5'-monophosphate(2-) [PMID 7706277, 8089153]; guanosine 5'-monophosphate(2-) [PMID 6260205, 6698284, 7559506, 7706277, 8089153].
IMP(2-) is used to produce 5'-xanthylate(2-) [PMID 7903306, 16464785].
guanosine 5'-monophosphate(2-) is used to produce ADP(3-); GDP(3-) [PMID 17727616].
GDP(3-) is used to produce GTP(4-) [PMID 9099850, 15242782]; ADP(3-).
L-glutamine zwitterion is used to produce L-glutamate(1-) [PMID 762062, 1460020, 2564390, 3214421, 4348202, 4684686 and 16 more]; adenosine 5'-monophosphate(2-) [PMID 2564390, 7706277, 8078941, 8089153, 12547821, 23816837]; guanosine 5'-monophosphate(2-) [PMID 7706277, 8089153].
GMPS controls production of L-glutamate(1-), adenosine 5'-monophosphate(2-) [PMID 7706277, 8089153, 23816837]; guanosine 5'-monophosphate(2-) [PMID 7706277, 8089153].
GUK1 controls production of ADP(3-), GDP(3-) [PMID 8663313].
IMPDH1 controls production of 5'-xanthylate(2-) [PMID 2902093, 7763314, 7903306, 16464785].
IMPDH2 controls production of 5'-xanthylate(2-) [PMID 7763314, 7903306, 16464785].
Each of NME1, NME2 controls production of GTP(4-) [PMID 9924799, 15242782]; ADP(3-) [PMID 9924799].
Each of NME2P1, NME3, NME5, NME6, NME7 controls production of ADP(3-), GTP(4-).
NME4 controls production of GTP(4-) [PMID 9098850, 9099850]; ADP(3-) [PMID 9098850].
ATP(4-) reacts with GDP(3-) [PMID 9099850, 15242782].
5'-xanthylate(2-) reacts with L-glutamine zwitterion [PMID 7706277, 8089153].
Found in complexes with one another: NME1, NME2.